Smallbone2013 - Yeast metabolic model with modular rate law, merged with Pritchard 2002 (BioModels BIOMD0000000473): Valine, leucine and isoleucine biosynthesis
Organism: Saccharomyces cerevisiae S288C
11 reactions.
The model assigns no subsystems; reactions are grouped by the KEGG pathway of their KEGG reaction, so a group may be only a fragment of its pathway.

1. 2-aceto-2-hydroxybutanoate synthase (r_0016)
   2-oxobutanoate + pyruvate <=> (S)-2-acetyl-2-hydroxybutanoate + carbon dioxide  (cell)

2. dihydroxy-acid dehydratase (2,3-dihydroxy-3-methylbutanoate) (r_0352)
   (R)-2,3-dihydroxy-3-methylbutanoate <=> 3-methyl-2-oxobutanoate  (cell)

3. 2-isopropylmalate synthase (r_0024)
   3-methyl-2-oxobutanoate + acetyl-CoA <=> 2-isopropylmalate + coenzyme A  (cell)

4. 2-isopropylmalate hydratase (r_0023)
   2-isopropylmalate <=> 2-isopropylmaleic acid  (cell)

5. 3-isopropylmalate dehydratase (r_0060)
   2-isopropylmaleic acid <=> (2R,3S)-3-isopropylmalate  (cell)

6. 3-isopropylmalate dehydrogenase (r_0061)
   (2R,3S)-3-isopropylmalate + NAD <=> (2S)-2-isopropyl-3-oxosuccinate + NADH  (cell)

7. 2-oxo-4-methyl-3-carboxypentanoate decarboxylation (r_0029)
   (2S)-2-isopropyl-3-oxosuccinate <=> 4-methyl-2-oxopentanoate + carbon dioxide  (cell)

8. leucine transaminase (r_0699)
   4-methyl-2-oxopentanoate + L-glutamate <=> 2-oxoglutarate + L-leucine  (cell)

9. isoleucine transaminase (r_0663)
   (S)-3-methyl-2-oxopentanoate + L-glutamate <=> 2-oxoglutarate + L-isoleucine  (cell)

10. valine transaminase (r_1087)
   3-methyl-2-oxobutanoate + L-glutamate <=> 2-oxoglutarate + L-valine  (cell)

11. dihydroxy-acid dehydratase (2,3-dihydroxy-3-methylpentanoate) (r_0353)
   (2R,3R)-2,3-dihydroxy-3-methylpentanoate <=> (S)-3-methyl-2-oxopentanoate  (cell)